A KEGG ortholog group

Functional classification
  KEGG Orthology (KO) > Brite Hierarchies > Protein families: metabolism > Peptidases and inhibitors
  Peptidases and inhibitors > Metallo peptidases > Family M12: astacin/adamalysin family

Name of this ortholog: a disintegrin and metalloproteinase with thrombospondin motifs 12
KEGG ortholog K08626
Symbol: ADAMTS12
EC: 3.4.24.-

Genes in model organisms
  Homo sapiens (human): ADAMTS12
  Mus musculus (house mouse): Adamts12
  Rattus norvegicus (rat): Adamts12
  Danio rerio (zebrafish): adamts12

References
  Llamazares M et al. The ADAMTS12 metalloproteinase exhibits anti-tumorigenic properties through modulation of the Ras-dependent ERK signalling pathway. J Cell Sci 120:3544-52 (2007) doi:10.1242/jcs.005751
